MNXR185287: reaction in the MetaNetX namespace

Reaction: Reduced-Flavoproteins (MNXM728243) + 2 cob(II)yrinate a,c-diamide-[corrinoid adenosyltranferase] (MNXM743832) = Oxidized-Flavoproteins (MNXM729102) + 2 cob(I)yrinate a,c-diamide-[corrinoid adenosyltranferase] (MNXM743833)
Not balanced or not checked.
Compounds:
- Reduced-Flavoproteins (MNXM728243; seedM:cpd28070), C12H11N4O2*, charge 0, SMILES [*]N1C2=CC(C)=C(C)C=C2NC2C(=O)NC(=O)N=C21
- cob(II)yrinate a,c-diamide-[corrinoid adenosyltranferase] (MNXM743832; metacycM:CPD-20908), C45H56CoN6O12*, charge -4, SMILES [*].CC1=C2N3[C@H]([C@H](CC(=O)[O-])[C@@]2(C)CCC(=O)[O-])[C@]2(C)[N+]4=C(C(C)=C5[N+]6=C(C=C7[N+](=C1[C@@H](CCC(=O)[O-])C7(C)C)[Co-2]364)[C@@H](CCC(=O)[O-])[C@]5(C)CC(N)=O)[C@@H](CCC(=O)[O-])[C@]2(C)CC(N)=O
- Oxidized-Flavoproteins (MNXM729102; seedM:cpd27744), C12H9N4O2*, charge 0, SMILES [*]N1C2=CC(C)=C(C)C=C2N=C2C(=O)NC(=O)N=C21
- cob(I)yrinate a,c-diamide-[corrinoid adenosyltranferase] (MNXM743833; metacycM:CPD-20909), C45H56CoN6O12*, charge -5, SMILES [*].CC1=C2N3[C@H]([C@H](CC(=O)[O-])[C@@]2(C)CCC(=O)[O-])[C@]2(C)[N+]4=C(C(C)=C5[N+]6=C(C=C7[N+](=C1[C@@H](CCC(=O)[O-])C7(C)C)[Co-3]364)[C@@H](CCC(=O)[O-])[C@]5(C)CC(N)=O)[C@@H](CCC(=O)[O-])[C@]2(C)CC(N)=O

The same reaction in each source database:
- ModelSEED rxn43649: Reduced-Flavoproteins + 2 cob(II)yrinate a,c-diamide-[corrinoid adenosyltranferase] = 3 H+ + Oxidized-Flavoproteins + 2 cob(I)yrinate a,c-diamide-[corrinoid adenosyltranferase]
